An enzyme

Reaction
- 2-dehydro-3-deoxy-L-pentonate = pyruvate + glycolaldehyde

Reactions in KEGG
- 2-Dehydro-3-deoxy-D-fuconate <=> Pyruvate + (R)-Lactaldehyde (R03081)
- 2-Dehydro-3-deoxy-L-arabinonate <=> Pyruvate + Glycolaldehyde (R01784)

Substrates
- 2-dehydro-3-deoxy-L-pentonate

Products
- pyruvate; glycolaldehyde

Pathways
- Ascorbate and aldarate metabolism (map00053)

This enzyme is 2-dehydro-3-deoxy-L-pentonate aldolase.
EC 4.1.2.18
Class: Lyases > Carbon-carbon lyases > Aldehyde-lyases
Systematic name: 2-dehydro-3-deoxy-L-pentonate glycolaldehyde-lyase (pyruvate-forming)
Also called: 2-keto-3-deoxy-L-pentonate aldolase; 2-keto-3-deoxy-L-arabonate aldolase; 2-keto-3-deoxy-D-xylonate aldolase; 3-deoxy-D-pentulosonic acid aldolase; 2-dehydro-3-deoxy-L-pentonate glycolaldehyde-lyase

History
- EC 4.1.2.18 created 1972, modified 1976

References
- Dahms AS and Anderson RL. 2-keto-3-deoxyl-L-arabonate aldolase and its role in a new pathway of L-arabinose degradation. Biochem Biophys Res Commun 36:809-14 (1969) PMID:5808295
